EC 2.7.1.40: pyruvate kinase (BRENDA) (part 6 of 17)
Reaction: ATP + pyruvate = ADP + phosphoenolpyruvate

Protein in Staphylococcus aureus: a methicillin-resistant strain [Axerio-Cilies 2012]; pyk (Q6GG09) (a methicillin-resistant strain, gene pyk) [Zoraghi 2010]; MRSA [Kumar 2012, Labriere 2017, El-Sayed 2016]
Natural substrates and products in Staphylococcus aureus: ATP + pyruvate -> ADP + phosphoenolpyruvate [Axerio-Cilies 2012, Zoraghi 2010]; ADP + phosphoenolpyruvate -> ATP + pyruvate [Labriere 2017]; ADP + phosphoenolpyruvate => ATP + pyruvate [El-Sayed 2016]
Cofactors in Staphylococcus aureus: ATP [Axerio-Cilies 2012, Zoraghi 2010]
Metals and ions in Staphylococcus aureus: Mg2+ (required) [Axerio-Cilies 2012, Zoraghi 2010, Labriere 2017, El-Sayed 2016]
Activators (+) in Staphylococcus aureus: AMP (allosteric activator) [Zoraghi 2010]; ATP (slight activation of the full-length enzyme, not the C-terminally truncated enzyme) [Zoraghi 2010]; D-ribose 5-phosphate (allosteric activator) [Zoraghi 2010]; no activation by fructose 1,6-bisphosphate [Zoraghi 2010]
Inhibitors (-) in Staphylococcus aureus: (2-[(1E)-1-[2-(5-bromo-2-hydroxybenzoyl)hydrazinylidene]ethyl]-1-methyl-1H-indol-6-yl)dibromanium [Axerio-Cilies 2012]; 2,4-dihydroxy-N'-[(E)-(2-hydroxy-6,7,8,9-tetrahydrodibenzo[b,d]furan-1-yl)methylidene]benzohydrazide [Axerio-Cilies 2012]; 4-hydroxy-N'-(7-hydroxy-2,3-dihydro-8H-[1,4]dioxino[2,3-f]indol-8-yl)phthalazine-1-carbohydrazide [Axerio-Cilies 2012]; 4-[(4-[3-[(1-hydroxy-2-methylpropan-2-yl)sulfamoyl]-4-methylphenyl]phthalazin-1-yl)amino]-N-methylbenzamide [Axerio-Cilies 2012]; 5-bromo-2-hydroxy-N'-[(1E)-1-(1-methyl-1H-indol-2-yl)ethylidene]benzohydrazide [Axerio-Cilies 2012, Kumar 2012]; 5-bromo-2-hydroxy-N'-[(1E)-1-(1H-indol-2-yl)ethylidene]benzohydrazide [Axerio-Cilies 2012]; 5-bromo-2-hydroxy-N'-[(1E)-1-(1H-indol-2-yl)propylidene]benzohydrazide [Axerio-Cilies 2012]; 5-bromo-2-hydroxy-N'-[(3E)-5-methyl-2-methylidene-1,2-dihydro-3H-indol-3-ylidene]benzohydrazide [Axerio-Cilies 2012]; 5-bromo-N'-[(1E)-1-(2,4-dihydroxyphenyl)ethylidene]-2-hydroxybenzohydrazide [Axerio-Cilies 2012]; 5-bromo-N'-[(1E)-1-(5,6-difluoro-1H-indol-2-yl)ethylidene]-2-hydroxybenzohydrazide [Axerio-Cilies 2012]; 5-bromo-N'-[(1E)-1-(6-chloro-1-methyl-1H-indol-2-yl)ethylidene]-2-hydroxybenzohydrazide [Axerio-Cilies 2012]; 5-bromo-N'-[(1E)-1-(6-fluoro-1-methyl-1H-indol-2-yl)ethylidene]-2-hydroxybenzohydrazide [Axerio-Cilies 2012]; 5-bromo-N'-[(1E)-1-(6-fluoro-1H-indol-2-yl)ethylidene]-2-hydroxybenzohydrazide [Axerio-Cilies 2012]; 5-bromo-N'-[(3E)-5-bromo-2-methylidene-1,2-dihydro-3H-indol-3-ylidene]-2-hydroxybenzohydrazide [Axerio-Cilies 2012]; development of highly potent inhibitors which demonstrate complete selectivity for the bacterial enzyme compared to all human orthologues, molecular docking, overview [Axerio-Cilies 2012]; N'-[(1E)-1-(1H-benzimidazol-2-yl)ethylidene]-5-bromo-2-hydroxybenzohydrazide [Axerio-Cilies 2012, Kumar 2012, Labriere 2017]; N'-[(1E)-1-(2,4-dihydroxyphenyl)ethylidene]-3-(5,6-dimethyl-1,3-dihydro-2H-isoindol-2-yl)benzohydrazide [Axerio-Cilies 2012]; N'-[(3E)-5-fluoro-2-oxo-1,2-dihydro-3H-indol-3-ylidene]-3-hydroxybenzohydrazide [Axerio-Cilies 2012]; N'-[(3Z)-1-ethyl-2-oxo-1,2-dihydro-3H-indol-3-ylidene]-3-hydroxynaphthalene-2-carbohydrazide [Axerio-Cilies 2012]; N-(4-methylphenyl)-2-[(4-sulfamoylphenyl)amino]pyridine-3-carboxamide [Axerio-Cilies 2012]; ATP (inhibition of full-length enzyme at concentration above 2.5 mM) [Zoraghi 2010]; D-fructose 1,6-bisphosphate (inhibition of full-length enzyme at 10 mM) [Zoraghi 2010]
Inhibitors (-) in Staphylococcus aureus: phosphate [Zoraghi 2010]; (5-bromo-2-hydroxyphenyl)([(E)-[1-(1-methyl-1H-indol-2-yl)ethylidene]amino]oxy)methanone (34% inhibition at 0.01 mM) [Kumar 2012]; (5-bromo-2-methoxyphenyl)([(E)-[1-(1-methyl-1H-indol-2-yl)ethylidene]amino]oxy)methanone (33% inhibition at 0.01 mM) [Kumar 2012]; (E)-5-bromo-2-hydroxy-N'-(1-(4,5,6-trifluoro-1Hindol-2-yl)ethylidene)benzohydrazide [Kumar 2012]; (E)-5-bromo-2-hydroxy-N'-(1-(5-hydroxy-1H-indol-2-yl)ethylidene)benzohydrazide [Kumar 2012]; (E)-5-bromo-2-hydroxy-N'-(1-(5-methoxy-1H-indol-2-yl)ethylidene)benzohydrazide [Kumar 2012]; (E)-5-bromo-N'-(1-(4,5-difluoro-1H-indol-2-yl)ethylidene)-2-hydroxybenzohydrazide [Kumar 2012]; (E)-5-bromo-N'-(1-(5,6-difluoro-1H-indol-2-yl)ethylidene)-2-hydroxybenzohydrazide [Kumar 2012]; (E)-5-bromo-N'-(1-(5-bromo-1H-indol-2-yl)ethylidene)-2-hydroxybenzohydrazide [Kumar 2012]; (E)-5-bromo-N'-(1-(5-bromo-1H-indol-2-yl)propylidene)-2-hydroxybenzohydrazide [Kumar 2012]; (E)-5-bromo-N'-(1-(5-chloro-1H-indol-2-yl)ethylidene)-2-hydroxybenzohydrazide [Kumar 2012]; (E)-5-bromo-N'-(1-(5-fluoro-1H-indol-2-yl)ethylidene)-2-hydroxybenzohydrazide [Kumar 2012]; (E)-5-bromo-N'-(1-(6-bromo-1H-indol-2-yl)ethylidene)-2-hydroxybenzohydrazide [Kumar 2012]; (E)-5-bromo-N'-(1-(7-fluoro-1H-indol-2-yl)ethylidene)-2-hydroxybenzohydrazide (39% inhibition at 500 nM) [Kumar 2012]; (E)-N'-((1H-indol-2-yl)methylene)-5-bromo-2-hydroxybenzohydrazide [Kumar 2012]; (E)-N'-(1-(1H-indol-2-yl)ethylidene)-2-hydroxy-5-chlorobenzohydrazide (36% inhibition at 0.001 mM) [Kumar 2012]; (E)-N'-(1-(1H-indol-2-yl)ethylidene)-2-hydroxy-5-iodobenzohydrazide [Kumar 2012]; (E)-N'-(1-(1H-indol-2-yl)ethylidene)-2-hydroxybenzohydrazide [Kumar 2012]; (E)-N'-(1-(1H-indol-2-yl)ethylidene)-3,5-dibromo-2-hydroxybenzohydrazide [Kumar 2012]; (E)-N'-(1-(1H-indol-2-yl)ethylidene)-3,5-dibromo-2-methoxybenzohydrazide (57% inhibition at 0.001 mM) [Kumar 2012]; (E)-N'-(1-(1H-indol-2-yl)ethylidene)-3-bromobenzohydrazide [Kumar 2012]; (E)-N'-(1-(1H-indol-2-yl)ethylidene)-4-bromo-2-hydroxybenzohydrazide [Kumar 2012]; (E)-N'-(1-(1H-indol-2-yl)ethylidene)-5-bromo-2-(prop-2-ynyloxy)benzohydrazide [Kumar 2012]; (E)-N'-(1-(1H-indol-2-yl)ethylidene)-5-bromo-2-hydroxy-4-methoxybenzohydrazide [Kumar 2012]; (E)-N'-(1-(1H-indol-2-yl)ethylidene)-5-bromo-2-hydroxybenzohydrazide [Kumar 2012]; (E)-N'-(1-(1H-indol-2-yl)ethylidene)-5-bromo-2-methoxybenzohydrazide [Kumar 2012]; (E)-N'-(1-(1H-indol-2-yl)ethylidene)benzohydrazide (28% inhibition at 0.01 mM) [Kumar 2012]
Inhibitors (-) in Staphylococcus aureus: (E)-N'-(1-(1H-indol-2-yl)ethylidene)picolinohydrazid (15% inhibition at 0.01 M) [Kumar 2012]; (E)-N'-(1-(1H-indol-2-yl)propylidene)-5-bromo-2-hydroxybenzohydrazide (crystal structure determination of the inhibitor compound) [Kumar 2012]; (E)-N'-[(1H-indol-2-yl)methylene]-5-bromo-2-methoxybenzohydrazide [Kumar 2012]; (E)-N'-[1-(1H-indol-2-yl)ethylidene]-2-hydroxy-3,5-diisopropylbenzohydrazide (40% inhibition at 0.01 mM) [Kumar 2012]; (E)-N'-[1-(1H-indol-2-yl)ethylidene]-5-bromo-2-ethoxybenzohydrazide [Kumar 2012]; (E/Z)-N'-((1H-indol-2-yl)(phenyl)methylene)-5-bromo-2-hydroxybenzohydrazide [Kumar 2012]; (Z)-N'-(1-(1H-indol-2-yl)-2,2-dimethylpropylidene)-5-bromo-2-hydroxybenzohydrazide (crystal structure determination of the inhibitor compound) [Kumar 2012]; 2-hydroxy-5-iodo-N'-[(1E)-1-(1-methyl-1H-indol-2-yl)ethylidene]benzohydrazide [Kumar 2012]; 2-[(1E)-1-[2-[(5-bromo-2-methoxyphenyl)(dioxido-l6-sulfanylidene)methyl]hydrazinylidene]ethyl]-1H-indole (12% inhibition at 0.01 mM) [Kumar 2012]; 2-[(1E)-1-[2-[(5-bromo-2-methoxyphenyl)(dioxido-l6-sulfanylidene)methyl]hydrazinylidene]ethyl]-4,5-difluoro-1H-indole (11% inhibition at 0.01 mM) [Kumar 2012]; 3-hydroxy-N'-[(1E)-1-(1H-indol-2-yl)ethylidene]naphthalene-2-carbohydrazide [Kumar 2012]; 3-hydroxy-N'-[(1E)-1-(4,5,6-trifluoro-1-methyl-1H-indol-2-yl)ethylidene]naphthalene-2-carbohydrazide [Kumar 2012]; 3-hydroxy-N'-[(1E)-1-(4,5,6-trifluoro-1-methyl-1H-indol-2-yl)propylidene]naphthalene-2-carbohydrazide [Kumar 2012]; 3-hydroxy-N'-[(1E)-1-(4,5,6-trifluoro-1H-indol-2-yl)propylidene]naphthalene-2-carbohydrazide [Kumar 2012]; 4-bromo-2-hydroxy-N'-[(1E)-1-(1-methyl-1H-indol-2-yl)ethylidene]benzohydrazide (611% inhibition at 500 nM) [Kumar 2012]; 4-hydroxy-N'-[(1E)-1-(1H-indol-2-yl)ethylidene]-1,10-biphenyl-3-carbohydrazide (20% inhibition at 0.01 mM) [Kumar 2012]; 5-bromo-2-(ethoxymethoxy)-N'-((1E)-1-(1H-indol-2-yl)ethylidene)benzohydrazide [Kumar 2012]; 5-bromo-2-hydroxy-4-methoxy-N'-[(1E)-1-(1-methyl-1H-indol-2-yl)ethylidene]benzohydrazide [Kumar 2012]; 5-bromo-2-hydroxy-N'-[(1E)-1-(1-methyl-1H-benzimidazol-2-yl)ethylidene]benzohydrazide [Kumar 2012]; 5-bromo-2-hydroxy-N'-[(1E)-1-(1-methyl-1H-indol-2-yl)propylidene]benzohydrazide [Kumar 2012]; 5-bromo-2-hydroxy-N'-[(1E)-1-(4,5,6-trifluoro-1-methyl-1H-indol-2-yl)ethylidene]benzohydrazide [Kumar 2012]; 5-bromo-2-hydroxy-N'-[(1E)-1-(5-hydroxy-1-methyl-1H-indol-2-yl)ethylidene]benzohydrazide [Kumar 2012]; 5-bromo-2-hydroxy-N'-[(1E)-1-(5-iodo-1H-indol-2-yl)ethylidene]benzohydrazide [Kumar 2012]
Inhibitors (-) in Staphylococcus aureus: 5-bromo-2-hydroxy-N'-[(1E)-1-(5-methoxy-1-methyl-1H-indol-2-yl)ethylidene]benzohydrazide (54% inhibition at 0.001 mM) [Kumar 2012]; 5-bromo-2-hydroxy-N'-[(1E)-1-[5-(trifluoromethyl)-1Hindol-2-yl]ethylidene]benzohydrazide (46% inhibition at 0.01 mM) [Kumar 2012]; 5-bromo-2-hydroxy-N'-[(E)-(1-methyl-1H-indol-2-yl)(phenyl)methylidene]benzohydrazide [Kumar 2012]; 5-bromo-2-hydroxy-N'-[(E)-(1-methyl-1H-indol-2-yl)methylidene]benzohydrazide [Kumar 2012]; 5-bromo-N'-[(1E)-1-(1H-indol-2-yl)ethylidene]-2-methoxy-N-methylbenzohydrazide (33% inhibition at 0.001 mM) [Kumar 2012]; 5-bromo-N'-[(1E)-1-(4,5-difluoro-1-methyl-1H-indol-2-yl)ethylidene]-2-hydroxybenzohydrazide [Kumar 2012]; 5-bromo-N'-[(1E)-1-(5,6-difluoro-1-methyl-1H-indol-2-yl)ethylidene]-2-hydroxybenzohydrazide [Kumar 2012]; 5-bromo-N'-[(1E)-1-(5-bromo-1-methyl-1H-indol-2-yl)ethylidene]-2-hydroxybenzohydrazide [Kumar 2012]; 5-bromo-N'-[(1E)-1-(5-bromo-1-methyl-1H-indol-2-yl)propylidene]-2-hydroxybenzohydrazide [Kumar 2012]; 5-bromo-N'-[(1E)-1-(5-chloro-1-methyl-1H-indol-2-yl)ethylidene]-2-hydroxybenzohydrazide [Kumar 2012]; 5-bromo-N'-[(1E)-1-(5-fluoro-1-methyl-1H-indol-2-yl)ethylidene]-2-hydroxybenzohydrazide [Kumar 2012]; 5-bromo-N'-[(1E)-1-(6-bromo-1-methyl-1H-indol-2-yl)ethylidene]-2-hydroxybenzohydrazide [Kumar 2012]; inhibitor development, synthesis, optimization, and structure-activity relationship analysis, inhibitor potencies in growth inhibition of strains RN4220, ATCC 25923, and ATCC 29213, overview. No inhibition by (E)-5-bromo-2-hydroxy-N'-(1-(5-phenyl-1H-indol-2-yl)ethylidene)benzohydrazide, (Z)-N'-(1-(1H-indol-2-yl)-2,2-dimethylpropylidene)-5-bromo-2-hydroxybenzohydrazide, and 5-bromo-N'-[(1E)-2,2-dimethyl-1-(1-methyl-1H-indol-2-yl)propylidene]-2-hydroxybenzohydrazide [Kumar 2012]; N'-[(1E)-1-(1,3-benzothiazol-2-yl)ethylidene]-5-bromo-2-hydroxybenzohydrazide [Kumar 2012]; N'-[(1E)-1-(1,3-benzoxazol-2-yl)ethylidene]-5-bromo-2-hydroxybenzohydrazide (26% inhibition at 500 nM) [Kumar 2012]; N'-[(1E)-1-(1-benzothiophen-2-yl)ethylidene]-5-bromo-2-hydroxybenzohydrazide [Kumar 2012]; N'-[(1E)-1-(5-bromo-1-methyl-1H-indol-2-yl)ethylidene]-3-hydroxynaphthalene-2-carbohydrazide [Kumar 2012]; N'-[(1E)-1-(5-bromo-1-methyl-1H-indol-2-yl)propylidene]-3-hydroxynaphthalene-2-carbohydrazide [Kumar 2012]; N'-[(1E)-1-(5-bromo-1H-indol-2-yl)ethylidene]-3-hydroxynaphthalene-2-carbohydrazide [Kumar 2012]; N'-[(1E)-1-(5-bromo-1H-indol-2-yl)propylidene]-3-hydroxynaphthalene-2-carbohydrazide [Kumar 2012]
Inhibitors (-) in Staphylococcus aureus: (2E)-1,3-bis(6-bromo-1H-indol-2-yl)prop-2-en-1-one (6% inhibition at 0.001 mM) [Labriere 2017]; (2E)-1-(3-bromo-2-hydroxyphenyl)-3-(6-bromo-1H-indol-2-yl)prop-2-en-1-one (41% inhibition at 0.001 mM) [Labriere 2017]; (2E)-1-(4-bromo-2-hydroxyphenyl)-3-(1H-indol-2-yl)prop-2-en-1-one [Labriere 2017]; (2E)-1-(4-bromo-2-hydroxyphenyl)-3-(6-bromo-1H-indol-2-yl)prop-2-en-1-one [Labriere 2017]; (2E)-1-(5-bromo-1H-indol-2-yl)-3-(6-bromo-1H-indol-2-yl)prop-2-en-1-one (21% inhibition at 0.001 mM) [Labriere 2017]; (2E)-1-(5-bromo-2-hydroxyphenyl)-3-(1H-indol-2-yl)prop-2-en-1-one (10% inhibition at 0.001 mM) [Labriere 2017]; (2E)-1-(5-bromo-2-hydroxyphenyl)-3-(6-bromo-1H-indol-2-yl)prop-2-en-1-one (15% inhibition at 0.001 mM) [Labriere 2017]; (2E)-1-(6-bromo-1H-indol-2-yl)-3-(1H-indol-2-yl)prop-2-en-1-one [Labriere 2017]; (2E)-1-(6-bromo-1H-indol-2-yl)-3-(5-bromo-2-methoxyphenyl)prop-2-en-1-one [Labriere 2017]; (2E)-2-[(5-bromo-2-methoxyphenyl)methylidene]-2,3,4,9-tetrahydro-1H-carbazol-1-one (22% inhibition at 0.001 mM) [Labriere 2017]; (2E)-3-(3-bromo-2-hydroxyphenyl)-1-(6-bromo-1H-indol-2-yl)prop-2-en-1-one [Labriere 2017]; (2E)-3-(4-bromo-2-hydroxyphenyl)-1-(6-bromo-1H-indol-2-yl)prop-2-en-1-one [Labriere 2017]; (2E)-3-(5-bromo-1H-indol-3-yl)-1-(1H-indol-2-yl)prop-2-en-1-one [Labriere 2017]; (2E)-3-(5-bromo-2-hydroxyphenyl)-1-(1H-indol-2-yl)prop-2-en-1-one [Labriere 2017]; (2E)-3-(5-bromo-2-hydroxyphenyl)-1-(6-bromo-1H-indol-2-yl)prop-2-en-1-one [Labriere 2017]; (2E)-3-(6-bromo-1H-indol-2-yl)-1-(1H-indol-2-yl)prop-2-en-1-one (38% inhibition at 0.001 mM) [Labriere 2017]; (2E)-3-(6-bromo-1H-indol-2-yl)-1-(2-hydroxyphenyl)prop-2-en-1-one [Labriere 2017]; (2E)-3-(6-bromo-1H-indol-3-yl)-1-(1H-indol-2-yl)prop-2-en-1-one (45% inhibition at 0.001 mM) [Labriere 2017]; (2E)-3-(6-bromo-1H-indol-3-yl)-1-(1H-indol-3-yl)prop-2-en-1-one (28% inhibition at 0.001 mM) [Labriere 2017]; 1-(6-bromo-1-benzothiophen-2-yl)-2-(4-bromophenyl)ethan-1-one (43% inhibition at 0.001 mM) [Labriere 2017]; 1-(6-bromo-1H-indol-2-yl)-2-(4-bromophenyl)ethan-1-one [Labriere 2017]; 2-(3-bromo-2-hydroxyphenyl)-1-(6-bromo-1H-indol-2-yl)ethan-1-one [Labriere 2017]; 2-(4-bromophenyl)-1-(1H-indol-2-yl)ethan-1-one (41% inhibition at 0.001 mM) [Labriere 2017]; 2-(5-bromo-1H-benzimidazol-2-yl)-1-(5-bromo-1H-indol-2-yl)ethan-1-one [Labriere 2017]; 2-(5-bromo-1H-benzimidazol-2-yl)-1-(5-bromo-2-hydroxyphenyl)ethan-1-one [Labriere 2017]; 2-(5-bromo-1H-benzimidazol-2-yl)-1-(6-bromo-1H-indol-2-yl)ethan-1-one [Labriere 2017]
Inhibitors (-) in Staphylococcus aureus: 2-(5-bromo-2-hydroxyphenyl)-1-(1H-indol-2-yl)ethan-1-one (28% inhibition at 0.001 mM) [Labriere 2017]; 2-(6-bromo-1,3-benzothiazol-2-yl)-1-(1-methyl-1H-indol-2-yl)ethan-1-one (41% inhibition at 0.001 mM) [Labriere 2017]; 2-(6-bromo-1,3-benzothiazol-2-yl)-1-(1H-indol-2-yl)ethan-1-one [Labriere 2017]; 2-(6-bromo-1,3-benzothiazol-2-yl)-1-(3-bromo-2-hydroxyphenyl)ethan-1-one [Labriere 2017]; 2-(6-bromo-1,3-benzothiazol-2-yl)-1-(3-bromo-2-methoxyphenyl)ethan-1-one (22% inhibition at 0.001 mM) [Labriere 2017]; 2-(6-bromo-1,3-benzothiazol-2-yl)-1-(3-chloro-2-hydroxyphenyl)ethan-1-one (43% inhibition at 0.001 mM) [Labriere 2017]; 2-(6-bromo-1,3-benzothiazol-2-yl)-1-(4-bromo-2-hydroxyphenyl)ethan-1-one [Labriere 2017]; 2-(6-bromo-1,3-benzothiazol-2-yl)-1-(5-bromo-1H-indol-2-yl)ethan-1-one [Labriere 2017]; 2-(6-bromo-1,3-benzothiazol-2-yl)-1-(5-bromo-2-methoxyphenyl)ethan-1-one [Labriere 2017]; 2-bromo-6-[[(6-bromo-1,3-benzothiazol-2-yl)amino]methyl]phenol (17% inhibition at 0.001 mM) [Labriere 2017]; 2-[5-(5-bromo-2-methoxyphenyl)-1,3,4-oxadiazol-2-yl]-1H-indole (19% inhibition at 0.001 mM) [Labriere 2017]; 2-[6-(5-bromo-2-methoxyphenyl)pyridin-2-yl]-1H-indole (6% inhibition at 0.001 mM) [Labriere 2017]; 4-bromo-2-[(E)-[(6-bromo-1,3-benzothiazol-2-yl)imino]methyl]phenol (41% inhibition at 0.001 mM) [Labriere 2017]; 4-bromo-2-[2-(6-bromo-1H-indol-2-yl)pyridin-4-yl]phenol (41% inhibition at 0.001 mM) [Labriere 2017]; 4-bromo-2-[5-(1H-indol-2-yl)-1,3,4-oxadiazol-2-yl]phenol (8% inhibition at 0.001 mM) [Labriere 2017]; 5-bromo-2-(4-bromophenyl)-1H-indole (21% inhibition at 0.001 mM) [Labriere 2017]; 5-bromo-2-(6-bromo-1,3-benzothiazol-2-yl)-1H-isoindole-1,3(2H)-dione (34% inhibition at 0.001 mM) [Labriere 2017]; 5-bromo-3-(4-bromophenyl)-1H-indole (20% inhibition at 0.001 mM) [Labriere 2017]; 5-bromo-N-(5-bromo-1,3-benzothiazol-2-yl)-1H-indole-2-carboxamide [Labriere 2017]; 5-bromo-N-(6-bromo-1,3-benzothiazol-2-yl)-2-hydroxy-N-methylbenzamide (5% inhibition at 0.001 mM) [Labriere 2017]; 5-bromo-N-(6-bromo-1,3-benzothiazol-2-yl)-2-hydroxybenzamide [Labriere 2017]; 6-bromo-3-(4-bromophenyl)-1H-indole [Labriere 2017]; bromodeoxytopsentin [Labriere 2017]; cis-3-4-dihydrohamacanthin B [Labriere 2017]; synthesis and evaluation of several series of compounds as inhibitors of methicillin-resistant Staphylococcus aureus (MRSA) pyruvate kinase. Structure-activity analysis, overview. (2E)-3-(5-bromo-1H-indol-3-yl)-1-(1H-indol-3-yl)prop-2-en-1-one and (2E)-1-(3-bromo-2-hydroxyphenyl)-3-(1H-indol-2-yl)prop-2-en-1-one are not inhibitory [Labriere 2017]
Inhibitors (-) in Staphylococcus aureus: N'-[(1E)-1-(1H-benzimidazol-2-yl)propylidene]-5-bromo-2-hydroxybenzohydrazide [Labriere 2017]; N-(1,3-benzothiazol-2-yl)-2-hydroxy-5-sulfanylbenzamide (13% inhibition at 0.001 mM) [Labriere 2017]; N-(5-bromo-1,3-benzothiazol-2-yl)-1H-indole-2-carboxamide [Labriere 2017]; N-(5-bromo-1,3-benzothiazol-2-yl)-2-hydroxy-5-sulfanylbenzamide (48% inhibition at 0.001 mM) [Labriere 2017]; N-(6-bromo-1,3-benzothiazol-2-yl)-2-hydroxybenzamide (65% inhibition at 0.001 mM) [Labriere 2017]; (1S,3S)-1,3-di(1H-indol-3-yl)-1,2,3,4-tetrahydrocyclopenta[b]indole [El-Sayed 2016]; (1S,3S)-2-bromo-1,3-di(1H-indol-3-yl)-1,2,3,4-tetrahydrocyclopenta[b]indole [El-Sayed 2016]; (1S,3S)-2-chloro-1,3-di(1H-indol-3-yl)-1,2,3,4-tetrahydrocyclopenta[b]indole [El-Sayed 2016]; (1S,4S)-1,4-di(1H-indol-3-yl)-2,3,4,9-tetrahydro-1H-carbazole [El-Sayed 2016]; (1S,4S)-6-chloro-1,4-bis(5-chloro-1H-indol-3-yl)-2,3,4,9-tetrahydro-1H-carbazole [El-Sayed 2016]; (6R,10S)-2-chloro-6,10-bis(5-chloro-1H-indol-3-yl)-5,6,7,8,9,10-hexahydrocyclohepta[b]indole [El-Sayed 2016]; (6R,10S)-3-chloro-6,10-bis(6-chloro-1H-indol-3-yl)-5,6,7,8,9,10-hexahydrocyclohepta[b]indole [El-Sayed 2016]; (6R,10S)-6,10-di(1H-indol-3-yl)-5,6,7,8,9,10-hexahydrocyclohepta[b]indole [El-Sayed 2016]; (6R,11S)-6,11-di(1H-indol-3-yl)-6,7,8,9,10,11-hexahydro-5H-cycloocta[b]indole [El-Sayed 2016]; bisindolyl-cycloalkane indoles result from the reaction of aliphatic dialdehydes and indole. As bisindolyl-natural alkaloid compounds are inhibitors of the methicillin-resistant Staphylococcus aureus (MRSA)-pyruvate kinase (PK), analysis of the compounds as MRSA PK inhibitors, structure-activity relationships of structurally varied compounds, overview. MIC value (mg/ml) of the compounds versus Staphylococcus aureus strains ATCC 25923 and MRSA ATCC 43300. No inhibition by (1S,4S)-7-chloro-1,4-bis(6-chloro-1H-indol-3-yl)-2,3,4,9-tetrahydro-1H-carbazole [El-Sayed 2016]
IC50 in Staphylococcus aureus: 0.000016 mM for 5-bromo-N'-[(1E)-1-(5,6-difluoro-1H-indol-2-yl)ethylidene]-2-hydroxybenzohydrazide (pH not specified in the publication, 30°C) [Axerio-Cilies 2012]; 0.000045 mM for 5-bromo-N'-[(1E)-1-(6-fluoro-1H-indol-2-yl)ethylidene]-2-hydroxybenzohydrazide (pH not specified in the publication, 30°C) [Axerio-Cilies 2012]; 0.000084 mM for 5-bromo-2-hydroxy-N'-[(1E)-1-(1H-indol-2-yl)ethylidene]benzohydrazide (pH not specified in the publication, 30°C) [Axerio-Cilies 2012]; 0.000091 mM for N'-[(1E)-1-(1H-benzimidazol-2-yl)ethylidene]-5-bromo-2-hydroxybenzohydrazide (pH not specified in the publication, 30°C) [Axerio-Cilies 2012]; 0.000114 mM for 5-bromo-2-hydroxy-N'-[(1E)-1-(1H-indol-2-yl)propylidene]benzohydrazide (pH not specified in the publication, 30°C) [Axerio-Cilies 2012]; 0.000165 mM for 5-bromo-N'-[(1E)-1-(6-fluoro-1-methyl-1H-indol-2-yl)ethylidene]-2-hydroxybenzohydrazide (pH not specified in the publication, 30°C) [Axerio-Cilies 2012]; 0.000185 mM for (2-[(1E)-1-[2-(5-bromo-2-hydroxybenzoyl)hydrazinylidene]ethyl]-1-methyl-1H-indol-6-yl)dibromanium (pH not specified in the publication, 30°C) [Axerio-Cilies 2012]; 0.000228 mM for 5-bromo-N'-[(1E)-1-(6-chloro-1-methyl-1H-indol-2-yl)ethylidene]-2-hydroxybenzohydrazide (pH not specified in the publication, 30°C) [Axerio-Cilies 2012]; 0.000381 mM for 5-bromo-2-hydroxy-N'-[(1E)-1-(1-methyl-1H-indol-2-yl)ethylidene]benzohydrazide (pH not specified in the publication, 30°C) [Axerio-Cilies 2012]; 0.00091 mM for N'-[(3Z)-1-ethyl-2-oxo-1,2-dihydro-3H-indol-3-ylidene]-3-hydroxynaphthalene-2-carbohydrazide (pH not specified in the publication, 30°C) [Axerio-Cilies 2012]; 0.000015 mM for (E)-5-bromo-2-hydroxy-N'-(1-(4,5,6-trifluoro-1Hindol-2-yl)ethylidene)benzohydrazide (pH 7.5, 30°C) [Kumar 2012]; 0.000017 mM for 5-bromo-N'-[(1E)-1-(6-bromo-1-methyl-1H-indol-2-yl)ethylidene]-2-hydroxybenzohydrazide (pH 7.5, 30°C) [Kumar 2012]; 0.000018 mM for N'-[(1E)-1-(5-bromo-1H-indol-2-yl)propylidene]-3-hydroxynaphthalene-2-carbohydrazide (pH 7.5, 30°C) [Kumar 2012]; 0.00002 mM for (E)-5-bromo-N'-(1-(5,6-difluoro-1H-indol-2-yl)ethylidene)-2-hydroxybenzohydrazide (pH 7.5, 30°C) [Kumar 2012]; 0.000024 mM for (E)-5-bromo-N'-(1-(6-bromo-1H-indol-2-yl)ethylidene)-2-hydroxybenzohydrazide (pH 7.5, 30°C) [Kumar 2012]; 0.000024 mM for (E)-5-bromo-N'-(1-(4,5-difluoro-1H-indol-2-yl)ethylidene)-2-hydroxybenzohydrazide (pH 7.5, 30°C) [Kumar 2012]; 0.000026 mM for N'-[(1E)-1-(5-bromo-1H-indol-2-yl)ethylidene]-3-hydroxynaphthalene-2-carbohydrazide (pH 7.5, 30°C) [Kumar 2012]
IC50 in Staphylococcus aureus: 0.000031 mM for 3-hydroxy-N'-[(1E)-1-(4,5,6-trifluoro-1H-indol-2-yl)propylidene]naphthalene-2-carbohydrazide (pH 7.5, 30°C) [Kumar 2012]; 0.000042 mM for 3-hydroxy-N'-[(1E)-1-(1H-indol-2-yl)ethylidene]naphthalene-2-carbohydrazide (pH 7.5, 30°C) [Kumar 2012]; 0.000043 mM for 5-bromo-2-hydroxy-N'-[(1E)-1-(5-iodo-1H-indol-2-yl)ethylidene]benzohydrazide (pH 7.5, 30°C) [Kumar 2012]; 0.000049 mM for (E)-5-bromo-N'-(1-(5-fluoro-1H-indol-2-yl)ethylidene)-2-hydroxybenzohydrazide (pH 7.5, 30°C) [Kumar 2012]; 0.000049 mM for (E)-5-bromo-N'-(1-(5-bromo-1H-indol-2-yl)ethylidene)-2-hydroxybenzohydrazide (pH 7.5, 30°C) [Kumar 2012]; 0.000049 mM for (E)-N'-[(1H-indol-2-yl)methylene]-5-bromo-2-methoxybenzohydrazide (pH 7.5, 30°C) [Kumar 2012]; 0.000052 mM for (E)-5-bromo-N'-(1-(5-chloro-1H-indol-2-yl)ethylidene)-2-hydroxybenzohydrazide (pH 7.5, 30°C) [Kumar 2012]; 0.000052 mM for 3-hydroxy-N'-[(1E)-1-(4,5,6-trifluoro-1-methyl-1H-indol-2-yl)propylidene]naphthalene-2-carbohydrazide (pH 7.5, 30°C) [Kumar 2012]; 0.000055 mM for 5-bromo-2-hydroxy-N'-[(1E)-1-(4,5,6-trifluoro-1-methyl-1H-indol-2-yl)ethylidene]benzohydrazide (pH 7.5, 30°C) [Kumar 2012]; 0.000059 mM for 3-hydroxy-N'-[(1E)-1-(4,5,6-trifluoro-1-methyl-1H-indol-2-yl)ethylidene]naphthalene-2-carbohydrazide (pH 7.5, 30°C) [Kumar 2012]; 0.000061 mM for 5-bromo-N'-[(1E)-1-(5,6-difluoro-1-methyl-1H-indol-2-yl)ethylidene]-2-hydroxybenzohydrazide (pH 7.5, 30°C) [Kumar 2012]; 0.000063 mM for (E)-N'-[1-(1H-indol-2-yl)ethylidene]-5-bromo-2-ethoxybenzohydrazide (pH 7.5, 30°C) [Kumar 2012]; 0.000064 mM for (E)-N'-(1-(1H-indol-2-yl)ethylidene)-5-bromo-2-(prop-2-ynyloxy)benzohydrazide (pH 7.5, 30°C) [Kumar 2012]; 0.000074 mM for (E)-N'-(1-(1H-indol-2-yl)ethylidene)-3,5-dibromo-2-hydroxybenzohydrazide (pH 7.5, 30°C) [Kumar 2012]; 0.000079 mM for N'-[(1E)-1-(5-bromo-1-methyl-1H-indol-2-yl)propylidene]-3-hydroxynaphthalene-2-carbohydrazide (pH 7.5, 30°C) [Kumar 2012]; 0.000085 mM for (E)-N'-(1-(1H-indol-2-yl)ethylidene)-5-bromo-2-hydroxybenzohydrazide (pH 7.5, 30°C) [Kumar 2012]; 0.000091 mM for N'-[(1E)-1-(1H-benzimidazol-2-yl)ethylidene]-5-bromo-2-hydroxybenzohydrazide (pH 7.5, 30°C) [Kumar 2012]; 0.000115 mM for N'-[(1E)-1-(5-bromo-1-methyl-1H-indol-2-yl)ethylidene]-3-hydroxynaphthalene-2-carbohydrazide (pH 7.5, 30°C) [Kumar 2012]; 0.000126 mM for (E)-N'-(1-(1H-indol-2-yl)propylidene)-5-bromo-2-hydroxybenzohydrazide (pH 7.5, 30°C) [Kumar 2012]; 0.000145 mM for 5-bromo-N'-[(1E)-1-(4,5-difluoro-1-methyl-1H-indol-2-yl)ethylidene]-2-hydroxybenzohydrazide (pH 7.5, 30°C) [Kumar 2012]
IC50 in Staphylococcus aureus: 0.000146 mM for 5-bromo-N'-[(1E)-1-(5-bromo-1-methyl-1H-indol-2-yl)ethylidene]-2-hydroxybenzohydrazide (pH 7.5, 30°C) [Kumar 2012]; 0.000151 mM for (E)-N'-(1-(1H-indol-2-yl)ethylidene)-2-hydroxy-5-iodobenzohydrazide (pH 7.5, 30°C) [Kumar 2012]; 0.000165 mM for 5-bromo-N'-[(1E)-1-(5-fluoro-1-methyl-1H-indol-2-yl)ethylidene]-2-hydroxybenzohydrazide (pH 7.5, 30°C) [Kumar 2012]; 0.000168 mM for 5-bromo-N'-[(1E)-1-(5-bromo-1-methyl-1H-indol-2-yl)propylidene]-2-hydroxybenzohydrazide (pH 7.5, 30°C) [Kumar 2012]; 0.000178 mM for (E)-5-bromo-2-hydroxy-N'-(1-(5-methoxy-1H-indol-2-yl)ethylidene)benzohydrazide (pH 7.5, 30°C) [Kumar 2012]; 0.000182 mM for (E)-N'-(1-(1H-indol-2-yl)ethylidene)-5-bromo-2-methoxybenzohydrazide (pH 7.5, 30°C) [Kumar 2012]; 0.000214 mM for (E)-5-bromo-2-hydroxy-N'-(1-(5-hydroxy-1H-indol-2-yl)ethylidene)benzohydrazide (pH 7.5, 30°C) [Kumar 2012]; 0.000224 mM for N'-[(1E)-1-(1,3-benzothiazol-2-yl)ethylidene]-5-bromo-2-hydroxybenzohydrazide (pH 7.5, 30°C) [Kumar 2012]; 0.000227 mM for 5-bromo-2-hydroxy-N'-[(1E)-1-(1-methyl-1H-benzimidazol-2-yl)ethylidene]benzohydrazide (pH 7.5, 30°C) [Kumar 2012]; 0.000228 mM for 5-bromo-N'-[(1E)-1-(5-chloro-1-methyl-1H-indol-2-yl)ethylidene]-2-hydroxybenzohydrazide (pH 7.5, 30°C) [Kumar 2012]; 0.000251 mM for 5-bromo-2-(ethoxymethoxy)-N'-((1E)-1-(1H-indol-2-yl)ethylidene)benzohydrazide (pH 7.5, 30°C) [Kumar 2012]; 0.000286 mM for N'-[(1E)-1-(1-benzothiophen-2-yl)ethylidene]-5-bromo-2-hydroxybenzohydrazide (pH 7.5, 30°C) [Kumar 2012]; 0.000324 mM for (E)-N'-(1-(1H-indol-2-yl)ethylidene)-5-bromo-2-hydroxy-4-methoxybenzohydrazide (pH 7.5, 30°C) [Kumar 2012]; 0.000381 mM for 5-bromo-2-hydroxy-N'-[(1E)-1-(1-methyl-1H-indol-2-yl)ethylidene]benzohydrazide (pH 7.5, 30°C) [Kumar 2012]; 0.000445 mM for (E/Z)-N'-((1H-indol-2-yl)(phenyl)methylene)-5-bromo-2-hydroxybenzohydrazide (pH 7.5, 30°C) [Kumar 2012]; 0.000451 mM for (E)-5-bromo-N'-(1-(5-bromo-1H-indol-2-yl)propylidene)-2-hydroxybenzohydrazide (pH 7.5, 30°C) [Kumar 2012]; 0.000461 mM for 5-bromo-2-hydroxy-N'-[(1E)-1-(1-methyl-1H-indol-2-yl)propylidene]benzohydrazide (pH 7.5, 30°C) [Kumar 2012]; 0.000483 mM for 2-hydroxy-5-iodo-N'-[(1E)-1-(1-methyl-1H-indol-2-yl)ethylidene]benzohydrazide (pH 7.5, 30°C) [Kumar 2012]; 0.000794 mM for 5-bromo-2-hydroxy-N'-[(1E)-1-(5-methoxy-1-methyl-1H-indol-2-yl)ethylidene]benzohydrazide (pH 7.5, 30°C) [Kumar 2012]; 0.000841 mM for 5-bromo-2-hydroxy-4-methoxy-N'-[(1E)-1-(1-methyl-1H-indol-2-yl)ethylidene]benzohydrazide (pH 7.5, 30°C) [Kumar 2012]
IC50 in Staphylococcus aureus: 0.000863 mM for (E)-N'-((1H-indol-2-yl)methylene)-5-bromo-2-hydroxybenzohydrazide (pH 7.5, 30°C) [Kumar 2012]; 0.001312 mM for (E)-N'-(1-(1H-indol-2-yl)ethylidene)-4-bromo-2-hydroxybenzohydrazide (pH 7.5, 30°C) [Kumar 2012]; 0.003087 mM for 5-bromo-2-hydroxy-N'-[(E)-(1-methyl-1H-indol-2-yl)methylidene]benzohydrazide (pH 7.5, 30°C) [Kumar 2012]; 0.006043 mM for 5-bromo-2-hydroxy-N'-[(E)-(1-methyl-1H-indol-2-yl)(phenyl)methylidene]benzohydrazide (pH 7.5, 30°C) [Kumar 2012]; 0.00815 mM for (E)-N'-(1-(1H-indol-2-yl)ethylidene)-3-bromobenzohydrazide (pH 7.5, 30°C) [Kumar 2012]; 0.008615 mM for (E)-N'-(1-(1H-indol-2-yl)ethylidene)-2-hydroxybenzohydrazide (pH 7.5, 30°C) [Kumar 2012]; 0.000002 mM for 2-(5-bromo-1H-benzimidazol-2-yl)-1-(6-bromo-1H-indol-2-yl)ethan-1-one (pH and temperature not specified in the publication) [Labriere 2017]; 0.000003 mM for 2-(5-bromo-1H-benzimidazol-2-yl)-1-(5-bromo-1H-indol-2-yl)ethan-1-one (pH and temperature not specified in the publication) [Labriere 2017]; 0.000003 mM for 5-bromo-N-(6-bromo-1,3-benzothiazol-2-yl)-2-hydroxybenzamide (pH and temperature not specified in the publication) [Labriere 2017]; 0.000004 mM for 2-(6-bromo-1,3-benzothiazol-2-yl)-1-(3-chloro-2-hydroxyphenyl)ethan-1-one (pH and temperature not specified in the publication) [Labriere 2017]; 0.000005 mM for (2E)-1-(6-bromo-1H-indol-2-yl)-3-(1H-indol-2-yl)prop-2-en-1-one (pH and temperature not specified in the publication) [Labriere 2017]; 0.000008 mM for (2E)-1-(6-bromo-1H-indol-2-yl)-3-(5-bromo-2-methoxyphenyl)prop-2-en-1-one (pH and temperature not specified in the publication) [Labriere 2017]; 0.000008 mM for 2-(6-bromo-1,3-benzothiazol-2-yl)-1-(5-bromo-2-methoxyphenyl)ethan-1-one (pH and temperature not specified in the publication) [Labriere 2017]; 0.000008 mM for 5-bromo-N-(5-bromo-1,3-benzothiazol-2-yl)-1H-indole-2-carboxamide (pH and temperature not specified in the publication) [Labriere 2017]; 0.00001 mM for 1-(6-bromo-1H-indol-2-yl)-2-(4-bromophenyl)ethan-1-one (pH and temperature not specified in the publication) [Labriere 2017]; 0.000011 mM for 2-(5-bromo-1H-benzimidazol-2-yl)-1-(5-bromo-2-hydroxyphenyl)ethan-1-one (pH and temperature not specified in the publication) [Labriere 2017]; 0.000011 mM for 2-(6-bromo-1,3-benzothiazol-2-yl)-1-(1H-indol-2-yl)ethan-1-one (pH and temperature not specified in the publication) [Labriere 2017]; 0.000012 mM for 2-(4-bromophenyl)-1-(1H-indol-2-yl)ethan-1-one (pH and temperature not specified in the publication) [Labriere 2017]
IC50 in Staphylococcus aureus: 0.000014 mM for (2E)-3-(4-bromo-2-hydroxyphenyl)-1-(6-bromo-1H-indol-2-yl)prop-2-en-1-one (pH and temperature not specified in the publication) [Labriere 2017]; 0.000016 mM for cis-3-4-dihydrohamacanthin B (pH and temperature not specified in the publication) [Labriere 2017]; 0.000023 mM for 2-(6-bromo-1,3-benzothiazol-2-yl)-1-(5-bromo-1H-indol-2-yl)ethan-1-one (pH and temperature not specified in the publication) [Labriere 2017]; 0.000024 mM for (2E)-3-(5-bromo-2-hydroxyphenyl)-1-(6-bromo-1H-indol-2-yl)prop-2-en-1-one (pH and temperature not specified in the publication) [Labriere 2017]; 0.000043 mM for 2-(6-bromo-1,3-benzothiazol-2-yl)-1-(3-bromo-2-hydroxyphenyl)ethan-1-one (pH and temperature not specified in the publication) [Labriere 2017]; 0.000051 mM for N-(5-bromo-1,3-benzothiazol-2-yl)-1H-indole-2-carboxamide (pH and temperature not specified in the publication) [Labriere 2017]; 0.00006 mM for bromodeoxytopsentin (pH and temperature not specified in the publication) [Labriere 2017]; 0.000091 mM for N'-[(1E)-1-(1H-benzimidazol-2-yl)ethylidene]-5-bromo-2-hydroxybenzohydrazide (pH and temperature not specified in the publication) [Labriere 2017]; 0.000102 mM for 6-bromo-3-(4-bromophenyl)-1H-indole (pH and temperature not specified in the publication) [Labriere 2017]; 0.000116 mM for 2-(3-bromo-2-hydroxyphenyl)-1-(6-bromo-1H-indol-2-yl)ethan-1-one (pH and temperature not specified in the publication) [Labriere 2017]; 0.000126 mM for N'-[(1E)-1-(1H-benzimidazol-2-yl)propylidene]-5-bromo-2-hydroxybenzohydrazide (pH and temperature not specified in the publication) [Labriere 2017]; 0.000132 mM for (2E)-1-(4-bromo-2-hydroxyphenyl)-3-(6-bromo-1H-indol-2-yl)prop-2-en-1-one (pH and temperature not specified in the publication) [Labriere 2017]; 0.000214 mM for 2-(6-bromo-1,3-benzothiazol-2-yl)-1-(4-bromo-2-hydroxyphenyl)ethan-1-one (pH and temperature not specified in the publication) [Labriere 2017]; 0.000343 mM for (2E)-3-(6-bromo-1H-indol-2-yl)-1-(2-hydroxyphenyl)prop-2-en-1-one (pH and temperature not specified in the publication) [Labriere 2017]; 0.000355 mM for (2E)-3-(5-bromo-2-hydroxyphenyl)-1-(1H-indol-2-yl)prop-2-en-1-one (pH and temperature not specified in the publication) [Labriere 2017]; 0.000403 mM for (2E)-3-(3-bromo-2-hydroxyphenyl)-1-(6-bromo-1H-indol-2-yl)prop-2-en-1-one (pH and temperature not specified in the publication) [Labriere 2017]; 0.000553 mM for (2E)-1-(4-bromo-2-hydroxyphenyl)-3-(1H-indol-2-yl)prop-2-en-1-one (pH and temperature not specified in the publication) [Labriere 2017]
IC50 in Staphylococcus aureus: 0.00178 mM for (2E)-3-(5-bromo-1H-indol-3-yl)-1-(1H-indol-2-yl)prop-2-en-1-one (pH and temperature not specified in the publication) [Labriere 2017]; 0.0025 mM for (6R,10S)-3-chloro-6,10-bis(6-chloro-1H-indol-3-yl)-5,6,7,8,9,10-hexahydrocyclohepta[b]indole (precombinant enzyme, pH 7.5, 30°C) [El-Sayed 2016]; 0.0026 mM for (6R,10S)-2-chloro-6,10-bis(5-chloro-1H-indol-3-yl)-5,6,7,8,9,10-hexahydrocyclohepta[b]indole (precombinant enzyme, pH 7.5, 30°C) [El-Sayed 2016]; 0.0061 mM for (1S,3S)-2-bromo-1,3-di(1H-indol-3-yl)-1,2,3,4-tetrahydrocyclopenta[b]indole (precombinant enzyme, pH 7.5, 30°C) [El-Sayed 2016]; 0.0068 mM for (1S,3S)-2-chloro-1,3-di(1H-indol-3-yl)-1,2,3,4-tetrahydrocyclopenta[b]indole (precombinant enzyme, pH 7.5, 30°C) [El-Sayed 2016]; 0.0085 mM for (1S,4S)-1,4-di(1H-indol-3-yl)-2,3,4,9-tetrahydro-1H-carbazole (precombinant enzyme, pH 7.5, 30°C) [El-Sayed 2016]; 0.0102 mM for (6R,10S)-6,10-di(1H-indol-3-yl)-5,6,7,8,9,10-hexahydrocyclohepta[b]indole (precombinant enzyme, pH 7.5, 30°C) [El-Sayed 2016]; 0.0113 mM for (6R,11S)-6,11-di(1H-indol-3-yl)-6,7,8,9,10,11-hexahydro-5H-cycloocta[b]indole (precombinant enzyme, pH 7.5, 30°C) [El-Sayed 2016]; 0.0168 mM for (1S,3S)-1,3-di(1H-indol-3-yl)-1,2,3,4-tetrahydrocyclopenta[b]indole (precombinant enzyme, pH 7.5, 30°C) [El-Sayed 2016]; 0.05 mM for (1S,4S)-6-chloro-1,4-bis(5-chloro-1H-indol-3-yl)-2,3,4,9-tetrahydro-1H-carbazole (precombinant enzyme, pH 7.5, 30°C) [El-Sayed 2016]
KM in Staphylococcus aureus: steady-state kinetics of recombinant wild-type and truncated PKin the absence or presence of 1 mM AMP as a function of phosphoenolpyruvate [Zoraghi 2010]
Function in Staphylococcus aureus: metabolism (pyruvate kinase is a critical protein catalyzing the final step of glycolysis, which involves the transfer of a phosphoryl group from phosphoenolpyruvate to ADP, producing pyruvate and ATP) [Axerio-Cilies 2012]; evolution (significant evolutionary distance existing between the type I and type II isoenzymes in Gram-negative bacteria) [Zoraghi 2010]; malfunction (the catalytic activities of the C-terminally truncated mutant toward both phophoenolpyruvate and ADP are profoundly decreased compared to those of wild-type enzyme) [Zoraghi 2010]; the C-terminally truncated enzyme exhibits high affinity toward both phophoenolpyruvate and ADP and exhibits hyperbolic kinetics toward phophoenolpyruvate in the presence of activators AMP and ribose 5-phosphate consistent with kinetic properties of full-length enzyme [Zoraghi 2010]; physiological function (the C-terminal domain is not required for substrate binding or allosteric regulation observed in the holoenzyme, the kinetic efficiency of the truncated enzyme is decreased by 24 and 16fold, in ligand-free state, toward phophoenolpyruvate and ADP, respectively, but is restored by 3fold in AMP-bound state. The C-terminal domain (Gly473-Leu585) plays a substantial role in enzyme activity and comformational stability, and the C-terminal domain is involved in maintaining the specificity of allosteric regulation) [Zoraghi 2010]; physiological function (pyruvate kinase (PK) is responsible for catalyzing the final step of glycolysis, which involves the transfer of the phosphoryl group of phosphoenolpyruvate (PEP) to ADP to produce pyruvate and ATP. Pyruvate kinase has been identified as a highly interconnected essential hub protein in methicillin-resistant Staphylococcus aureus (MRSA), with structural features distinct from the human homologues) [Labriere 2017]; metabolism (pyruvate kinase (PK) is an essential hub protein in the interactome of MRSA. PK plays a central role in the carbohydrate metabolism. It catalyzes the final rate-limiting step in the glycolysis which converts phosphoenolpyruvate (PEP) to pyruvate under ATP formation from ADP in an irreversible process) [El-Sayed 2016]; physiological function (pyruvate kinase (PK) is an essential hub protein in the interactome of MRSA. PK plays a central role in the carbohydrate metabolism. It catalyzes the final rate-limiting step in the glycolysis which converts phosphoenolpyruvate (PEP) to pyruvate under ATP formation from ADP in an irreversible process) [El-Sayed 2016]
Variants in Staphylococcus aureus: construction of a C-terminally truncated mutant PKCT with a stop after residue 390. The catalytic activities of PKCT toward both phophoenolpyruvate and ADP are profoundly decreased compared to those of wild-type enzyme [Zoraghi 2010]
Subunits in Staphylococcus aureus: tetramer (structure-based molecular modeling and crystal structure analysis, overview) [Axerio-Cilies 2012]; homotetramer (4 * 65100, about, full-length enzyme, sequence calculation, 4 * 53100, about, C-terminally truncated enzyme mutant, sequence calculation) [Zoraghi 2010]; the C-terminal domain is not required for the tetramerization of the enzyme, homotetramerization also occurs in a truncated enzyme lacking the domain [Zoraghi 2010]; homotetramer (4 * 50000-60000) [Labriere 2017]

References:
[Axerio-Cilies 2012] Axerio-Cilies, P.; See, R.H.; Zoraghi, R.; Worral, L.; Lian, T.; Stoynov, N.; Jiang, J.; Kaur, S.; Jackson, L.; Gong, H.; Swayze, R.; Amandoron, E.; Kumar, N.S.; Moreau, A.; Hsing, M.; Strynadka, N.C.; McMaster, W.R.; Finlay, B.B.; Foster, L.J.; Young, R.N.; Reiner, N.E.; Cherkasov, A. Cheminformatics-driven discovery of selective, nanomolar inhibitors for staphylococcal pyruvate kinase (2012), ACS Chem. Biol., 7, 350-359.
[Zoraghi 2010] Zoraghi, R.; See, R.H.; Gong, H.; Lian, T.; Swayze, R.; Finlay, B.B.; Brunham, R.C.; McMaster, W.R.; Reiner, N.E. Functional analysis, overexpression, and kinetic characterization of pyruvate kinase from methicillin-resistant Staphylococcus aureus (2010), Biochemistry, 49, 7733-7747.
[Kumar 2012] Kumar, N.S.; Amandoron, E.A.; Cherkasov, A.; Finlay, B.B.; Gong, H.; Jackson, L.; Kaur, S.; Lian, T.; Moreau, A.; Labriere, C.; Reiner, N.E.; See, R.H.; Strynadka, N.C.; Thorson, L.; Wong, E.W.; Worrall, L.; Zoraghi, R.; Young, R.N. Optimization and structure-activity relationships of a series of potent inhibitors of methicillin-resistant Staphylococcus aureus (MRSA) pyruvate kinase as novel antimicrobial agents (2012), Bioorg. Med. Chem., 20, 7069-7082.
[Labriere 2017] Labriere, C.; Gong, H.; Finlay, B.B.; Reiner, N.E.; Young, R.N. Further investigation of inhibitors of MRSA pyruvate kinase towards the conception of novel antimicrobial agents (2017), Eur. J. Med. Chem., 125, 1-13 .
[El-Sayed 2016] El-Sayed, M.; Zoraghi, R.; Reiner, N.; Suzen, S.; Ohlsen, K.; Lalk, M.; Altanlar, N.; Hilgeroth, A. Novel inhibitors of the methicillin-resistant Staphylococcus aureus (MRSA)-pyruvate kinase (2016), J. Enzyme Inhib. Med. Chem., 31, 1666-1671 .